Curated chemical-gene interactions, Comparative Toxicogenomics Database
Organism: Chrysemys picta

Interactions in context:
- the compound inhibits the reaction [[6-fluorotestosterone co-treated with Norgestrel] binds to and results in increased activity of AR protein] (PMID 33049310)
- the compound binds to and results in increased activity of ESR1 protein (PMID 33049310)
- the compound binds to and results in increased activity of THRA protein (PMID 33049310)

Compound: Finasteride (MeSH D018120)
